E3 ubiquitin ligase: PRPF19 (pre-mRNA processing factor 19)
Species: Homo sapiens
Database: UbiBrowser, known E3 ligase substrates
Description: E3 family: UBOX

Substrates (5):
- MYL9 (myosin light chain 9): PRPF19 enhanced the stability of MYL9 via K63-linked ubiquitination, and promoted the migration and invasion capability of CRC cells in an MYL9-mediated manner.; PMID 37031206
- PRPF3 (pre-mRNA processing factor 3): PMID 20595234
- RPA1 (replication protein A1): PMID 24332808
- RPA2 (replication protein A2): PMID 24332808
- YBX1 (Y-box binding protein 1): Further studies revealed that circRNA-SORE binds the master oncogenic protein YBX1 in the cytoplasm, which prevents YBX1 nuclear interaction with the E3 ubiquitin ligase PRP19 and thus blocks PRP19-mediated YBX1 degradation; PMID 33361760
